an oxidized cytochrome c6 (cpd48859) in ModelSEED biochemistry

formula C34H32FeN4O4R2S2, charge -1; SMILES *SC(C)C1=C(C)C2=[N+]3C1=Cc1c(C)c(CCC(=O)[O-])c4[n]1[Fe-]31[n]3c(c(C)c(C(C)S*)c3=C2)=CC2=[N+]1C(=C4)C(CCC(=O)[O-])=C2C

MetaCyc Oxidized-Cytochromes-C6

Formed in:
- O2 [inside] + 8 H+ [inside] + 4 a reduced cytochrome c6 [inside] <=> 2 H2O [inside] + 4 H+ [outside] + 4 an oxidized cytochrome c6 [inside] (rxn57977)
Consumed in:
- 2 H+ [outside] + Plastoquinol-9 [inside] + 2 an oxidized cytochrome c6 [inside] <=> 4 H+ [inside] + Plastoquinone A [inside] + 2 a reduced cytochrome c6 [inside] (rxn57466)
- e- [outside] + an oxidized cytochrome c6 [inside] <=> a reduced cytochrome c6 [inside] (rxn59176)